Induction, Male reproductive tract leads to Increased, Male offspring
Key event relationship 1263, AOP-Wiki
Upstream event: Induction, Male reproductive tract
Downstream event: Increased, Male offspring

Part of:
- Juvenile hormone receptor agonism leading to male offspring induction associated population decline (AOP 201)